MNXR119086: reaction in the MetaNetX namespace

Reaction: NAD(P) (MNXM137) + Aurachin B epoxide (MNXM148094) + H2O (WATER) = aurachin B (MNXM148093) + NAD(P)H (MNXM162231) + O2 (MNXM735438)
Not balanced or not checked.
Compounds:
- NAD(P) (MNXM137; metacycM:NAD-P-OR-NOP), C21H25N7O14P2*, charge -1, SMILES [*]O[C@@H]1[C@H](O)[C@@H](COP(=O)([O-])OP(=O)([O-])OC[C@H]2O[C@@H]([N+]3=CC=CC(C(N)=O)=C3)[C@H](O)[C@@H]2O)O[C@H]1N1C=NC2=C(N)N=CN=C21
- Aurachin B epoxide (MNXM148094; keggC:C21874), C25H33NO3, charge 0, SMILES CC(C)=CCC/C(C)=C/CCC1(C)OC1CC1=C(O)C(C)=[N+]([O-])C2=C1C=CC=C2
- H2O (WATER; mnx:WATER), H2O, charge 0, SMILES [H]O[H]
- aurachin B (MNXM148093; chebi:90784), C25H32NO2, charge -1, SMILES CC(C)=CCC/C(C)=C/CC/C(C)=C/CC1=C([O-])C(C)=[N+]([O-])C2=C1C=CC=C2
- NAD(P)H (MNXM162231; metacycM:NADH-P-OR-NOP), C21H26N7O14P2*, charge -2, SMILES [*]O[C@@H]1[C@H](O)[C@@H](COP(=O)([O-])OP(=O)([O-])OC[C@H]2O[C@@H](N3C=CCC(C(N)=O)=C3)[C@H](O)[C@@H]2O)O[C@H]1N1C=NC2=C1N=CN=C2N
- O2 (MNXM735438; chebi:15379), O2, charge 0, SMILES O=O
EC numbers: 1.14.13

The same reaction in each source database:
- MetaCyc RXN-15027: aurachin B + dioxygen + NAD(P)H + H+ => aurachin B epoxide + NAD(P)+ + H2O
- ModelSEED rxn47096: O2 + H+ + NADH-P-OR-NOP + aurachin B = H2O + NAD-P-OR-NOP + aurachin B epoxide
